Pathway: 1-deoxy-D-xylulose 5-phosphate biosynthesis
Organism: Shewanella baltica (strain OS195)

Class: Metabolic intermediate biosynthesis

Sub-pathway: 1-deoxy-D-xylulose 5-phosphate from D-glyceraldehyde 3-phosphate and pyruvate
Step 1 of 1: 1-deoxy-D-xylulose-5-phosphate synthase, gene dxs (Sbal195_1382), UniProt A9KTL5, EC 2.2.1.7
  D-glyceraldehyde 3-phosphate + pyruvate + H(+) = 1-deoxy-D-xylulose 5-phosphate + CO2 [RHEA:12605]
  Cofactors: Mg(2+), thiamine diphosphate
  Evidence for the pathway: by sequence model
